Organism: Shewanella amazonensis (strain ATCC BAA-1098 / SB2B)

Sub-pathway: acetyl-CoA from acetate
Step 1 of 2: Acetate kinase, gene ackA (Sama_1495), UniProt A1S5P6, EC 2.7.2.1
  acetate + ATP = acetyl phosphate + ADP [RHEA:11352]
  Cofactors: Mg(2+), Mn(2+)
  Location: Cytoplasm
  Evidence for the pathway: by sequence model

Pathway: acetyl-CoA biosynthesis (metabolic intermediate biosynthesis) in Shewanella amazonensis (strain ATCC BAA-1098 / SB2B).
